# Breast
Organism: Homo sapiens
Source: UniProt tissue, tissue

Members (171):
- ABCC11, ACRBP, ADAMTSL3, AFAP1L1, AGR3, AHRR, AMIGO2, ANKRD30A, ANKRD30B, ANLN, ARID4B, ASCL4, ATF7IP, AURKA, B3GNT8, BAG1, BAIAP3, BAP1, BAX, BCL2L12, BCL9L, BIRC5, BRCA2, BRDT, CABLES1, CCAR1, CCNDBP1, CEMIP, CENPW, CLEC3A, CPNE3, CREB3L4, CRIPTO, CRIPTO3, CYP2S1, CYP4X1, DDX47, DENND4A, DMXL1, DNAAF6, DPP4, DSCR8, EED, EIF2AK2, ENAH, ENOX1, ENOX2, EPB41L4B, EPHB4, EPSTI1
- ERBB4, ERV3-1, ERVFRD-1, ERVS71-1, ERVW-1, ESR2, FAM72A, FMR1NB, FOLH1, FRK, GNRHR, GPT2, GSTZ1, HEPH, HID1, HMMR, HSD17B7, IFI16, IL20, IL22RA2, ING1, INSL3, INSR, KANK3, KLK10, KLK13, KLK14, KLK5, KLK6, KLK8, KRBOX4, KRT40, LAMP3, LGALS9, LINC-PINT, LINC00310, LRRC3, LTF, LZTFL1, MAGEA11, MAP3K9, MICA, MICB, MLH1, MMP14, MMP2, MRAP, MSMB, MTA1, MTDH
- MUC1, NBPF15, NLRP1, NPSR1, NR3C1, NRG1, PAK6, PAPPA, PBOV1, PCM1, PDGFC, PDPK1, PDS5A, PDZK1, PEAR1, PHF11, PIBF1, PLA2G3, PLXDC1, POSTN, PPIL2, PRDM5, PRG2, PRLR, PRUNE2, PSMG1, PTK6, RAD51, RAMP2, RAMP3, RELT, REM1, RETN, RGCC, RNF115, RPRD1B, S100A8, S100A9, SAMD9, SCGB1D2, SCGB2A1, SCRIB, SGO1, SIGLEC12, SIRT2, SLC17A5, SLC39A6, SMAGP, SMARCA1, SULF1
- SUSD4, SUZ12, TBRG1, TCEAL7, TM4SF1, TMEM97, TNKS2, TOP2B, TP53, TP63, TPD52, TREX2, TRMT9B, TRPM8, TUBB6, UBE2V1, UGT2B28, VTCN1, WFDC2, XRRA1, ZNF652